MNXR105684: Y+LAT2 Utilized transport

Reaction: L-asparagine (MNXM1107821) [side 1] + Na(+) (MNXM27) [side 2] + L-tryptophan (MNXM741553) [side 2] = L-asparagine (MNXM1107821) [side 2] + Na(+) (MNXM27) [side 1] + L-tryptophan (MNXM741553) [side 1]
Mass and charge balanced. Transport between compartments.
Compounds:
- L-asparagine (MNXM1107821; chebi:58048), C4H8N2O3, charge 0, SMILES NC(=O)C[C@H]([NH3+])C(=O)[O-]
- Na(+) (MNXM27; chebi:29101), Na, charge 1, SMILES [Na+]
- L-tryptophan (MNXM741553; chebi:57912), C11H12N2O2, charge 0, SMILES [NH3+][C@@H](CC1=CNC2=C1C=CC=C2)C(=O)[O-]

The same reaction in each source database:
- BiGG r1757 (Y+LAT2 Utilized transport): Sodium [cytosol] + L-Tryptophan [cytosol] + L-Asparagine [extracellular] = L-Asparagine [cytosol] + Sodium [extracellular] + L-Tryptophan [extracellular]
- VMH r1757: Sodium [extracellular] + L-asparagine [cytosol] + L-tryptophan [extracellular] => Sodium [cytosol] + L-asparagine [extracellular] + L-tryptophan [cytosol]
